# IL10RB
Organism: Homo sapiens
Protein name: Interleukin-10 receptor subunit beta

Ligands in cell-cell communication lists:
1. IL10 (Interleukin-10): listed by CellCall (via LIANA), CellTalkDB, ConnectomeDB2025, Guide to Pharmacology (via LIANA), LRdb, NicheNet v1, NicheNet v2, OmniPath ligrecextra, Pavlicev 2017, Qiao 2014, Ramilowski 2015, Raredon 2019, connectomeDB2020, iTALK; secreted ligand; literature supported; stimulation; cytokine; Interleukins; PMID 12974481, 11485736, 9312047, 20462497, 12513909, 17208301, 10347215, 33737461, 11035029, 23331499
2. IFNL2 (Interferon lambda-2): listed by CellCall (via LIANA), CellTalkDB, Cellinker (via LIANA), ConnectomeDB2025, Guide to Pharmacology (via LIANA), LRdb, NicheNet v1, NicheNet v2, OmniPath ligrecextra, Qiao 2014, Ramilowski 2015, connectomeDB2020, iTALK; secreted ligand; literature supported; stimulation; PMID 12974481, 12469119, 17208301, 23331499
3. IFNL3 (Interferon lambda-3): listed by CellCall (via LIANA), CellTalkDB, Cellinker (via LIANA), ConnectomeDB2025, Guide to Pharmacology (via LIANA), LRdb, NicheNet v1, NicheNet v2, OmniPath ligrecextra, Qiao 2014, Ramilowski 2015, connectomeDB2020, iTALK; secreted ligand; literature supported; stimulation; PMID 12974481, 12469119, 28329704, 17208301, 23331499
4. IFNL1 (Interferon lambda-1): listed by CellCall (via LIANA), CellTalkDB, Cellinker (via LIANA), ConnectomeDB2025, Guide to Pharmacology (via LIANA), LRdb, NicheNet v1, NicheNet v2, OmniPath ligrecextra, Ramilowski 2015, connectomeDB2020, iTALK; secreted ligand; literature supported; stimulation; PMID 12974481, 12469119, 17208301, 23331499
5. IL22 (Interleukin-22): listed by CellCall (via LIANA), CellTalkDB, ConnectomeDB2025, Guide to Pharmacology (via LIANA), LRdb, NicheNet v1, NicheNet v2, OmniPath ligrecextra, Qiao 2014, Ramilowski 2015, connectomeDB2020, iTALK; secreted ligand; literature supported; stimulation; cytokine; PMID 10875937, 12513909, 17208301, 18509351, 23331499, 20462497, 15120653, 29608910
6. UCN2 (Urocortin-2): listed by CellTalkDB, Cellinker (via LIANA), LIANA consensus, LRdb, NicheNet v1, NicheNet v2, OmniPath ligrecextra, Qiao 2014, Ramilowski 2015, connectomeDB2020, iTALK; secreted ligand; literature supported; predicted; PMID 11416224
7. UCN3 (Urocortin-3): listed by CellTalkDB, Cellinker (via LIANA), LIANA consensus, LRdb, NicheNet v1, NicheNet v2, OmniPath ligrecextra, Qiao 2014, Ramilowski 2015, connectomeDB2020, iTALK; secreted ligand; literature supported; predicted; PMID 11416224
8. IL24 (Interleukin-24): listed by CellCall (via LIANA), CellTalkDB, ConnectomeDB2025, LIANA consensus, LRdb, NicheNet v2, OmniPath ligrecextra; PMID 20061404
9. IL26 (Interleukin-26): listed by CellTalkDB, ConnectomeDB2025, LRdb, NicheNet v2, OmniPath ligrecextra; stimulation; PMID 14764663, 17208301, 23106140, 23331499
10. IFNL4 (Interferon lambda-4): listed by ConnectomeDB2025, LIANA consensus, NicheNet v2, connectomeDB2020; secreted ligand; PMID 26134097
11. Glycerol: listed by MetaLinksDB; metabolite binding; score 800
12. Sulfate: listed by MetaLinksDB; metabolite binding; score 815